Caption: 1. H2-synthesis, 2. Pyruvate metabolism, 3. Substrate-level phosphorylation, 4. Amino acid metabolism, and 5. Fe-S cluster assembly. NuoE and F: 24 and 51 kDa of mitochondria NADH:ubiquinone oxidoreductase, respectively, Fe-Hyd: Fe-hydrogenase, HydE/F/G: Fe-hydrogenase maturases, Fdx: ferredoxin, ME: malic enzyme, SHMT: serine hydroxymethyltransferase, H/L/P/T: glycine cleavage system proteins H/L/P/T, Fe/S ISC: iron-sulfur cluster assembly ISC system, SCS: succinyl-CoA synthase, ASCT: acetate:succinyl-CoA transferase, PFO: pyruvate:ferredoxin oxidoreductase. Suc: Succinate, Ac-CoA: Acetyl-Coenzyme A, suc-CoA: succinyl-Coenzyme A.
Paper: The draft genome of Kipferlia bialata reveals reductive genome evolution in fornicate parasites. Goro Tanifuji, et al. PLoS One. 2018;13(3):e0194487. PMC5874029, F6
Pathway figure: The draft genome of Kipferlia bialata reveals reductive genome evolution in fornicate parasites
